CP (Homo sapiens): relations recorded in Comparative Toxicogenomics Database
Gene-to-gene relations here were derived automatically, often by joining two papers through a shared chemical. They need not mean that one gene acts on the other.

CP catalyses a step that follows the step catalysed by B2M [PMID 12572680, 16841247, 20655381]; FTL [PMID 12572680, 16822677, 20655381]; HAMP [PMID 12572680, 16460831, 16648237, 20655381]; HFE [PMID 10085150, 12572680, 16823846, 16841247, 17101320, 20655381]; NGB [PMID 12572680, 19154338, 20655381]; SLC11A2 [PMID 10625641, 11431687, 12091366, 12220667, 12388109, 12572680 and 8 more]; SLC39A8 [PMID 12572680, 20655381, 22898811]; SOD1 [PMID 12572680, 16272461, 20655381]; TF [PMID 2308257, 8782865, 11335103, 12572680, 16988841, 20655381]; TFRC [PMID 12572680, 17091493, 17101452, 20655381, 24964743, 34648132]; TNF [PMID 12572680, 16793930, 20655381].
CP catalyses a step that precedes the step catalysed by FXN [PMID 17101455, 20801540]; NQO1 [PMID 17178108, 20801540].
CP changes the state of ABCC1 [PMID 12572680, 15672542]; ACTB [PMID 12572680, 20043646]; ACTN1 [PMID 12572680, 20043646]; ACTN4 [PMID 12572680, 20043646]; AGT [PMID 12572680, 20977208, 26111765, 31144504]; ALDH2 [PMID 12572680, 22339434]; ALDH3B1 [PMID 12572680, 20699116]; ALDOA [PMID 12572680, 20043646]; APOA1 [PMID 12572680, 18778096]; APP [PMID 15993987, 20801540]; ATP5F1A [PMID 12572680, 19374891]; CA2 [PMID 12572680, 20043646]; CAP1 [PMID 12572680, 20043646]; CAPZB [PMID 12572680, 20043646]; CASP3 [PMID 12572680, 16322078, 17263905, 20801540, 21187080, 24825450 and 2 more]; CDK2 [PMID 12572680, 26910110]; CFL1 [PMID 12572680, 20043646]; DPYSL2 [PMID 12572680, 19374891]; DYNLT3 [PMID 12572680, 20043646]; EGLN1 [PMID 16649251, 20801540]; ENO1 [PMID 12572680, 19374891]; FEN1 [PMID 20622253, 20801540]; FTH1 [PMID 17070541, 20801540]; FTL [PMID 12644586, 20801540]; FTMT [PMID 12644586, 20801540].
CP changes the state of FXN [PMID 16911956, 20801540]; GSTA4 [PMID 12572680, 15829614]; GSTP1 [PMID 9463521, 12572680, 18232660]; HBA1 [PMID 20801540]; HBA2 [PMID 20801540]; HDAC8 [PMID 16681389, 20801540]; HSP90AA1 [PMID 12572680, 18232660]; HSPA1A [PMID 12572680, 18232660]; HSPA1L [PMID 12572680, 18232660]; HSPA5 [PMID 12572680, 18232660]; HSPA9 [PMID 12572680, 18232660]; HSPD1 [PMID 12572680, 18232660]; IFNG [PMID 15799959, 20801540]; IL1B [PMID 12572680, 19627980]; LRRC59 [PMID 12572680, 20043646]; MMP2 [PMID 12572680, 14672615]; NEIL1 [PMID 20622253, 20801540]; NEIL2 [PMID 20622253, 20801540]; PARP1 [PMID 20801540, 31678598]; PDIA3 [PMID 12572680, 18232660]; PHGDH [PMID 12572680, 20043646]; PIN1 [PMID 12572680, 23231502]; PKM [PMID 12572680, 27978618]; POLB [PMID 20622253, 20801540]; PRDX1 [PMID 12572680, 18232660].
CP changes the state of PTK2 [PMID 11488593, 12572680, 16322078, 16337876, 17263905, 17872449 and 6 more]; SAMHD1 [PMID 12572680, 20043646]; SCARB1 [PMID 12572680, 22442701]; SERBP1 [PMID 12572680, 20043646]; SIRT3 [PMID 12572680, 21449565]; SLC40A1 [PMID 20655381, 20801540]; SOD2 [PMID 12572680, 19374891]; SRP9 [PMID 12572680, 20043646]; TF [PMID 2039817, 2154449, 8782865, 11193083, 15214510, 16274220 and 10 more]; TLR4 [PMID 12572680, 19627980]; TP53 [PMID 11050162, 12572680, 30658077]; TPI1 [PMID 12572680, 19374891]; TUBA1B [PMID 12572680, 20043646]; VDAC2 [PMID 12572680, 20043646]; VIM [PMID 12572680, 20043646].
CP controls consumption of FREE Fe [PMID 12572680, 20655381]; Iron [PMID 12572680, 20655381].
CP controls expression of CCS [PMID 17683925]; SOD1 [PMID 17683925].
CP controls production of 4-hydroxynon-2-enal [PMID 12572680]; malonaldehyde [PMID 12572680].
CP has its expression controlled by ATP7B; FOS; JUN; TP53 [PMID 15016801].
CP has its state changed by ABCB1 [PMID 15703452, 23896426, 25728017]; ABCG2 [PMID 23896426, 37660740]; ADRA1A [PMID 17242517, 20030735]; ADRA1B [PMID 17242517, 20030735]; ADRA1D [PMID 17242517, 20030735]; ADRA2A [PMID 17242517, 20030735]; ADRA2B [PMID 17242517, 20030735]; ADRA2C [PMID 17242517, 20030735]; AGT [PMID 12869368, 17242517, 18331727]; AKT1 [PMID 16094411, 17242517]; ALAD [PMID 15703452, 16341691, 19515364, 20510440, 23896426, 30025905 and 1 more]; ALDH2 [PMID 15703452, 23896426, 28212632]; ALDH3A1 [PMID 16756764, 18591790]; ATOX1 [PMID 16842975, 17242517, 23896426, 32278528]; ATP2B1 [PMID 16452157, 17242517]; ATP2B4 [PMID 16452157, 17242517]; ATP7A [PMID 11350187, 14985339, 15467011, 15923132, 16842975, 17242517 and 7 more]; ATP7B [PMID 16549536, 16842975, 17242517, 23896426, 24368744, 24522273 and 1 more]; BACH1 [PMID 15703452, 23896426, 36096218]; BDKRB1 [PMID 17242517]; BDKRB2 [PMID 15363968, 17242517, 17571167, 18054572]; C5 [PMID 17242517, 19284563, 19346296]; CA1 [PMID 23720494, 23896426]; CASR [PMID 17041782, 17242517, 19781536, 21562303]; CAV3 [PMID 17242517, 21294223].
CP has its state changed by CCL11 [PMID 10984371, 17242517]; CCL13 [PMID 10984371, 17242517]; CCL2 [PMID 10984371, 16771778, 17242517]; CCL5 [PMID 10984371, 17242517]; CCL7 [PMID 10984371, 17242517]; CCR10 [PMID 12055238, 17242517]; CCR4 [PMID 12055238, 17242517]; CCR8 [PMID 12055238, 17242517]; CCR9 [PMID 12055238, 17242517]; CD28 [PMID 14607919, 17242517]; CHRM1 [PMID 12456425, 17242517]; CHRNA7 [PMID 17242517, 21051662, 21715663]; CHRNB2 [PMID 17242517, 21715663]; CLDN3 [PMID 16842975, 17242517, 23053666, 23896426]; CLDN4 [PMID 16842975, 17242517, 23053666, 23896426]; CXCL10 [PMID 17242517, 25833952]; CXCL12 [PMID 10984371, 11872090, 17242517]; CXCL2 [PMID 17242517, 25833952]; CXCL5 [PMID 17242517, 25833952]; CXCL8 [PMID 10984371, 11298490, 15748943, 17242517]; CXCL9 [PMID 12517959, 17242517, 25833952]; CXCR1 [PMID 11298490, 12055238, 17242517]; CXCR2 [PMID 11298490, 17242517, 25833952]; CXCR3 [PMID 12055238, 12517959, 17242517, 25833952]; CXCR4 [PMID 12055238, 17242517].
CP has its state changed by CXCR5 [PMID 12055238, 17242517]; CYP1A2 [PMID 16756764, 33253783]; CYP2E1 [PMID 17242517, 19028543]; CYSLTR1 [PMID 8014876, 9934474, 10391245, 10462554, 10509933, 11093801 and 6 more]; CYSLTR2 [PMID 11093801, 17242517]; DEK [PMID 16756764, 28558019]; EDN1 [PMID 17242517, 19429182]; EGF [PMID 1502195, 11527950, 17242517, 23896426]; ESR1 [PMID 23896426, 31689473]; F2 [PMID 2125206, 17242517, 22244921]; F2RL1 [PMID 16793902, 17242517, 17571167]; F2RL3 [PMID 16702038, 17242517]; GCLC [PMID 23896426]; GCLM [PMID 15703452, 23896426, 25728017]; GH1 [PMID 17242517, 17311540, 17324600]; GPBAR1 [PMID 17242517, 23022524]; GSTT1 [PMID 15703452, 23896426, 25728017]; HCAR3 [PMID 17242517, 19237584]; HECTD4 [PMID 15703452, 23896426, 28212632]; HRH1 [PMID 2419744, 11238657, 17242517, 19443731, 32061592]; HRH4 [PMID 11181941, 17242517, 17507084]; HSPA1B [PMID 16513158, 23896426]; IFNA1 [PMID 16005709, 23896426]; IFNA13 [PMID 16005709, 23896426]; IFNG [PMID 17242517, 19306086, 23747339, 23896426, 26609140].
CP has its state changed by IL1A [PMID 1502195, 9278552, 23896426]; IL1B [PMID 1502195, 17242517, 23747339, 23896426]; IL6 [PMID 16513158, 20471814, 21333594, 23896426]; ITPR1 [PMID 17241155, 17242517]; KCNN4 [PMID 14985237, 17242517]; KDR [PMID 17242517]; KNG1 [PMID 10535458, 15363968, 17242517, 18054572]; LEP [PMID 10965932, 23896426]; MCOLN1 [PMID 20864526, 23896426]; MIR182 [PMID 22045813, 23896426]; MIR183 [PMID 22045813, 23896426]; MIR96 [PMID 22045813, 23896426]; MT1A [PMID 22995156, 23896426]; MT2A [PMID 15703452, 20303360, 21328412, 22005883, 23896426]; MTHFR [PMID 16842975, 17242517, 23896426, 24583748]; MYL2 [PMID 15703452, 23896426, 28212632]; NBDY [PMID 23720494, 23896426]; NGB [PMID 19154338, 23896426]; OR1D2 [PMID 17242517, 21454470]; P2RX3 [PMID 12694404, 17242517]; P2RX7 [PMID 17242517]; P2RY1 [PMID 12694404, 17242517]; P2RY2 [PMID 17242517]; P2RY4 [PMID 12694404, 17242517]; PAFAH1B1 [PMID 15001556, 17242517].
CP has its state changed by PDGFB [PMID 17242517, 19576918]; PKD1 [PMID 15001556, 17242517]; PKD2 [PMID 15001556, 17242517]; PLA2G1B [PMID 15528384, 17242517]; PON2 [PMID 16141008, 17242517]; PPCDC [PMID 23720494, 23896426]; PRKCE [PMID 16793902, 17242517]; PRKD1 [PMID 15471852, 17242517]; PSEN1 [PMID 21239495, 23896426]; PTGDR2 [PMID 16256979, 17242517]; PTGIR [PMID 17242517]; PTH [PMID 16094769, 17242517]; RYR1 [PMID 16372898, 17242517, 18719443, 19191329]; SCO1 [PMID 16842975, 17242517, 21563821, 23896426]; SCO2 [PMID 16842975, 17242517, 21563821, 23345593, 23896426]; SCT [PMID 1220513, 17242517]; SELENBP1 [PMID 16842975, 17242517, 23720494, 23896426]; SLC11A2 [PMID 12388109, 15703452, 19306086, 22562489, 23896426, 25483413 and 1 more]; SLC30A1 [PMID 18615482, 23896426]; SLC30A2 [PMID 17065149, 17126599, 17349999, 19494234, 19496757, 23896426]; SLC30A3 [PMID 17349999, 23896426]; SLC30A5 [PMID 17234632, 23896426]; SLC30A8 [PMID 16984975, 23896426]; SLC31A1 [PMID 16842975, 17242517, 23896426, 25594011, 32278528]; SLC31A2 [PMID 16842975, 17242517, 23896426, 24522273].
CP has its state changed by SLC39A1 [PMID 11301334, 12888280, 14525987, 15322118, 17126599, 23896426 and 1 more]; SLC39A14 [PMID 23896426, 28904291]; SLC39A4 [PMID 12801924, 14709598, 15322118, 17126599, 17202136, 23896426]; SLC39A6 [PMID 12839489, 17126599, 18272141, 23896426]; SLC39A8 [PMID 18390834, 22345571, 23896426, 26102734, 34822840]; SLC47A1 [PMID 23896426, 27871888]; SLC47A2 [PMID 23896426, 27871888]; SLC4A7 [PMID 15703452, 17687451, 23896426]; SLC8A1 [PMID 10329968, 23896426]; SMIM1 [PMID 16842975, 17242517, 23720494, 23896426]; SOD2 [PMID 17242517, 19917352]; SPHK1 [PMID 17242517]; STIM1 [PMID 15703452, 17242517, 18439569, 23896426, 24953315]; TGFA [PMID 9263032, 11527950, 17242517]; TGFB1 [PMID 15703175, 17242517]; TNF [PMID 7532385, 16513158, 17242517, 18704935, 19306086, 22345571 and 3 more]; TRPA1 [PMID 17242517, 17314320, 17684094, 19507004]; TRPC1 [PMID 15703452, 17242517, 23896426, 24953315]; TRPC6 [PMID 11535132, 14551041, 17242517, 21562303]; TRPM2 [PMID 17242517, 22036725]; TRPM7 [PMID 17242517, 19515901, 23896426, 30770447, 32080757]; TRPV1 [PMID 11606325, 16597917, 17242517, 17332266, 17508023, 19602228]; TRPV2 [PMID 17242517]; TRPV4 [PMID 17242517, 18355916, 19666518]; TRPV5 [PMID 17242517, 23747339, 23896426, 23968883].
CP has its state changed by TRPV6 [PMID 17242517, 17292493, 19996302, 21146870, 23896426, 23968883 and 1 more]; VDR [PMID 15703452, 19515364, 20692022, 23433214, 23896426]; VEGFA [PMID 14551041, 17242517, 30524369].
CP is affected by 17alpha-ethynylestradiol [PMID 12616983]; 17beta-estradiol [PMID 15289156, 16684588, 18191855, 19619570, 32145629]; 2,3,7,8-tetrachlorodibenzodioxine [PMID 18172886, 18796159, 19619570, 28213091, 33387578, 33956508]; 5-fluorouracil; 7,9-dihydro-1H-purine-2,6,8(3H)-trione [PMID 10949969]; Arsenic Trioxide [PMID 20458559]; Ca ++; Copper [PMID 10949969, 11580917, 11983831, 12514262, 12760904, 17032174 and 8 more]; D-penicillamine [PMID 24368744]; FREE Fe [PMID 10777486]; Iron [PMID 10777486]; Mercury [PMID 22030286]; N(alpha)-methyl-L-tryptophan [PMID 31054353]; Phosphorus [PMID 17715259]; Zinc deficiency; aflatoxin B1 [PMID 27153756]; alcohol [PMID 24025710]; aldehyde [PMID 25014914]; all-trans-retinoic acid [PMID 21934132, 23830798, 33167477]; ampicillin [PMID 21632981]; antimycin A [PMID 19019832]; bathocuproine disulfonic acid [PMID 17032174]; benzo[a]pyrene [PMID 17690111, 22316170, 27901495]; bisphenol A [PMID 22576693, 25181051, 30816183, 30903817, 30951980, 32528016 and 1 more]; butanal [PMID 26079696].
CP is affected by cadmium atom; calcitriol [PMID 14996990, 26485663, 27107558]; chloroacetaldehyde [PMID 25596134]; cidofovir anhydrous [PMID 25596134]; cisplatin [PMID 27392435]; clofibrate [PMID 131008]; cobalt dichloride [PMID 10777486]; copper(II) chloride [PMID 15741220]; copper(II) sulfate [PMID 19549813]; crocidolite asbestos [PMID 24160326]; cyclosporin A [PMID 19770486, 20106945, 25562108]; desferrioxamine B [PMID 22824865]; dibenz[a,h]anthracene [PMID 16269432]; dicrotophos [PMID 28302478]; diethyldithiocarbamic acid [PMID 16756764]; dioxygen [PMID 10777486, 15741220, 18679377, 25596134]; doxorubicin [PMID 29803840]; ethylenediaminetetraacetic acid [PMID 22824865]; fluoranthene [PMID 17690111]; formic acid [PMID 16756764]; gestodene [PMID 12616983]; hydrogen peroxide [PMID 14729362, 19019832, 26339600]; iron chelator [PMID 10777486]; ivermectin [PMID 32959892]; lead(0) [PMID 22923205, 28903495].
CP is affected by methapyrilene [PMID 28935588]; methylglyoxal [PMID 16756764]; mifepristone [PMID 22414680]; nickel atom; nickel dichloride [PMID 21455298]; olanzapine [PMID 25821032]; paracetamol [PMID 21420995, 26946349, 29067470, 33387578]; paricalcitol [PMID 17715259]; pentanal [PMID 26079696]; pentetic acid [PMID 22824865]; perfluorooctane-1-sulfonic acid [PMID 27153767]; permethrin [PMID 37047231]; phenobarbital [PMID 19159669]; progesterone; propanal [PMID 26079696]; pyrrolidine dithiocarbamate [PMID 17032174]; quercetin [PMID 21632981]; rotenone [PMID 19019832]; sodium atom; sodium azide [PMID 16756764]; tetrathiomolybdate(2-) [PMID 10656425]; urethane [PMID 28818685]; valproic acid [PMID 15901671, 25716160, 29154799]; zinc dichloride [PMID 18947441]; zinc sulfate [PMID 24368744].
CP is affected by zoledronic acid [PMID 24714768, 25596134].
CP is in a complex with TF.